SCAF1: pathway-derived functional interactions
Reactome functional interaction network. Organism: Homo sapiens.

- SCAF1 is acted on by [expression control] ETS1.